A KEGG ortholog group

## Functional classification
  KEGG Orthology (KO) > Brite Hierarchies > Protein families: signaling and cellular processes > Transporters
  Transporters > Other transporters > Pores ion channels

The ortholog described above: outer membrane receptor for ferrienterochelin and colicins
KEGG ortholog K16089
Symbol: TC.FEV.OM2, cirA, cfrA, hmuR

## Genes in model organisms
  Escherichia coli K-12 MG1655: cirA
  Pseudomonas aeruginosa PAO1: PA1922

## Cross-references
  COG: COG4771
  GO: 0015343
  TC: 1.B.14.1 1.B.14.10

## References
  Noinaj N et al. TonB-dependent transporters: regulation, structure, and function. Annu Rev Microbiol 64:43-60 (2010) doi:10.1146/annurev.micro.112408.134247
  Krewulak KD and Vogel HJ. Structural biology of bacterial iron uptake. Biochim Biophys Acta 1778:1781-804 (2008) doi:10.1016/j.bbamem.2007.07.026
  Nau CD and Konisky J. Evolutionary relationship between the TonB-dependent outer membrane transport proteins: nucleotide and amino acid sequences of the Escherichia coli colicin I  receptor gene. J Bacteriol 171:1041-7 (1989) PMID:2644220
